Comparing the mechanisms of action of standard of care (S.O.C) glucocorticoids (i.e., prednisone and deflazacort) with novel dissociative steroid vamorolone and fumaric acid esters (FAE)
Standard of care versus new-wave corticosteroids in the treatment of Duchenne muscular dystrophy: Can we do better?. Stephanie Kourakis, et al. Orphanet J Rare Dis. 2021;16:117. PMC7934375, F1

Comparing the mechanisms of action of standard of care (S.O.C) glucocorticoids (i.e., prednisone and deflazacort) with novel dissociative steroid vamorolone and fumaric acid esters (FAE). a Glucocorticoids like prednisone (PRED), diffuse through the cell membrane, bind to the cytoplasmic nuclear hormone receptor (glucocorticoid receptor (GR)) to form a receptor-ligand complex, which translocates to the nucleus. This complex indirectly binds to the glucocorticoid response element (GRE), activating target genes that are associated with broad spectrum anti-inflammation (trans-activation), as well as the nuclear factor kappa B (NF-κB) binding element to supress transcription of master inflammatory regulator, NF-κB (trans-repression). These mechanisms elicit the beneficial effects of glucocorticoids in DMD. In contrast, adverse effects are mediated through direct binding of the GR-ligand complex to negative GRE on other target genes, which represses their transcription (cis-repression). b Similarly, vamorolone binds to the GR and retains the anti-inflammatory effects characteristic of standard of care glucocorticoids, inducing transrepression with hardly any transactivation or cis-repression to elicit fewer adverse effects. c Therapeutic efficacy of FAEs is mediated through the dual activation of the nuclear factor erythroid 2-related factor 2 (Nrf2) transcriptional pathway and hydroxycarboxylic acid receptor 2 (HCAR2). Nrf2 regulates the essential cellular defence system when electrophiles/FAE bind and disrupt the interaction between Nrf2 and its negative repressor (Kelch-like ECH-associated protein 1 (Keap1)). This disruption allows Nrf2 to translocate to the nucleus, bind to the antioxidant response element (ARE) resulting in cytoprotection. Nrf2 and HCAR2 both strongly inhibit NF-κB signalling within the cellular inflammatory response. Created with BioRender.com
